Scheme of reported cross-talk between core Hippo pathway components and wt (left) or mutant (right) p53
p53 shades of Hippo. Noa Furth, et al. Cell Death Differ. 2018 Jan;25(1):81-92. PMC5729527, F2

Scheme of reported cross-talk between core Hippo pathway components and wt (left) or mutant (right) p53. Both wt and mutp53 functionally interact with various components of the Hippo pathway (solid filled ovals) either directly or via additional factors (gray shaded ovals). Numbers above lines refer to publications describing the indicated regulatory vector

Text mining of the figure suggests these Homo sapiens genes: LATS1, LATS2, MDM2, RASSF1, SIRT1, MST1
